# Cyclopentanone
KEGG compound C00557

[Properties]
* Formula: C5H8O
* Exact mass: 84.0575
* Mol weight: 84.12

[Reactions]
* Cyclopentanol + NAD+ <=> Cyclopentanone + NADH + H+ (R02553, EC 1.1.1.163)
* Cyclopentanone + Oxygen + NADPH + H+ <=> 5-Valerolactone + NADP+ + H2O (R02554, EC 1.14.13.16)

[Cross-references]
* CAS: 120-92-3
* PubChem: 3837
* PDB-CCD: MFW[PDBj]
* NIKKAJI: J5.333C
